B3GALT1, UDP-Gal:betaGlcNAc beta 1,3-galactosyltransferase, polypeptide 1 (Macaca mulatta)

Lipid-related gene in the LIPID MAPS Proteome Database (LMP013864). Gene ID 704744. UniProt F7DET1.

Alternate names: beta-1,3-galactosyltransferase 1;
Map Location: chromosome:12
KEGG pathways: Glycosphingolipid biosynthesis - lacto and neolacto series; Glycosphingolipid biosynthesis, lacto-series, LacCer => Lc4Cer; Metabolic pathways
GO function: UDP-galactose:beta-N-acetylglucosamine beta-1,3-galactosyltransferase activity (IEA)
GO process: oligosaccharide biosynthetic process (IEA); protein glycosylation (IEA)
GO component: Golgi membrane (IEA); integral component of membrane (IEA)
Domains: Glycosyl transferase, family 31; Nucleotide-diphospho-sugar transferases